LncRNA BANCR in Human Cancers: An Updated Review
Role of lncRNA BANCR in Human Cancers: An Updated Review. Bashdar Mahmud Hussen, et al. Front Cell Dev Biol. 2021;9:689992. PMC8367322, F6

A schematic illustration of the oncogenic role of BANCR in modulating the RAF/MEK/ERK signaling pathway in papillary thyroid carcinoma. The MAPK-signaling cascade is generally triggered via the activation of a receptor tyrosine kinase that could play an important role in activating RAS, which in turn, facilitates homo- or heterodimerization of wild-type BRAF. Activated BRAF could have a potential role in phosphorylating MEK (which is bound to KSR) that could phosphorylate ERK, and thereby leading to various cellular effects including proliferation and survival. Mutant BRAF could trigger dimerization and activation of MEK without Ras activation (). Growing evidence has demonstrated that lncRNA BANCR could play a crucial role in enhancing epithelial-mesenchymal transition in papillary thyroid carcinoma via up-regulating the expression levels of CRAF, MEK1/2, and ERK1/2 in tumor cells (,). Green arrows indicate the up-regulation of target genes modulated via lncRNA BANCR.
